Organism: Dictyostelium discoideum
Source: Gene Ontology annotations (dictyBase)

Regulated targets (1):
- rab5A (Q86JP3), Rab GTPase: target of GTPase activator activity, direct assay, PMID 35379834

Protein: DDB_G0282575
Regulator gene: RabGAP/TBC domain-containing protein
